# hsa-miR-6892-3p

Organism: Homo sapiens
Source: miRTarBase
Content: experimentally tested microRNA to target interactions; genes are those of the organism named

Weak evidence from HITS-CLIP, PMID 19536157 (41):
GLUL RBX1 PSG4 NCS1 BDKRB2 PINX1 CRY2 ATF5 ANP32A PLXNA2 SKA2 SETD1A PLEKHG4B ZNF391 OLR1 MYLK3 PPP6R1 GALNT10 MICOS10 BKGD DKK3 ATP2B1 ASIC4 ZDHHC22 WNT4
DPYSL5 UBD PIGR ARL11 GATAD2B ACADL LHX5 PGM2L1 HMBOX1 PHF7 LRATD1 KCNC3 PKDREJ COL5A3 DCLK3 NUP42

Weak evidence from HITS-CLIP, PMID 23313552 (4):
- RREB1 (ras responsive element binding protein 1)
- GTF3C4 (general transcription factor IIIC subunit 4)
- KCNA7 (potassium voltage-gated channel subfamily A member 7)
- SLC39A1 (solute carrier family 39 member 1)

Weak evidence from HITS-CLIP, PMID 23824327 (131):
ABCC12 ABL2 ACTN2 ANTXR1 ANTXR2 ARRB1 ATP6AP1L ATP9A C1orf210 CALHM5 CCDC171 CCDC93 CDC42EP4 CDH8 CLIC5 CMBL CTSV CYBB DPY19L1 DSN1 EIF2B5 EMC10 EMX2 ERCC1 EXTL3
FAM110A FCRL4 FER FOXL1 FRMD6 FRMPD4 GNAZ GOSR2 GPR37L1 GRID1 GTF2H5 HEYL HIPK3 HLCS IFT38 IL2RA IQSEC1 JPH3 KCNK12 KLHL25 KLHL9 KSR2 LENG9 LINC00598 LYRM2
MAP3K9 MAPK14 MEX3A MRPS27 MRS2 MTG1 MYADM MYOCD NDNF NFE2L1 NODAL OCIAD2 ONECUT3 PANK1 PDCL PFKM PHETA2 PHF19 PITPNM3 PKHD1L1 PKP1 PLCXD3 PLXNA3 POFUT1 PRKAB1
PRSS38 PRXL2A PSMB2 PTCD3 PTGIS PTPN14 PYCARD QPRT RAB13 RAB8A RGS5 RGS6 RPL18A RRM2 RUSC2 SEMA3E SERPINF2 SHISA6 SHISA9 SIX3 SLC25A17 SLC27A4 SLC30A3 SLC35B1 SLC5A12
SLCO5A1 SMAD2 SP9 SPRY4 SPTLC2 SREK1 ST8SIA3 STK40 STOML1 TECPR2 TENT4B TMEM151B TMEM170A TMX4 TRIB1 TRIM33 TRIM35 TXLNB TYW3 UBXN2A UHMK1 UNC13D VANGL2 VAT1 WT1
ZBED1 ZDHHC5 ZNF286A ZNF488 ZNF550 ZNF638

Weak evidence from HITS-CLIP, PMID 24906430 (1):
- VAV3 (vav guanine nucleotide exchange factor 3)

Weak evidence from HITS-CLIP, PMID 27418678 (1):
PRKAR2A

Weak evidence from PAR-CLIP, PMID 22012620 (9):
- ZNF704 (zinc finger protein 704)
- SKIDA1 (SKI/DACH domain containing 1)
- PEX5L (peroxisomal biogenesis factor 5 like)
- ADAM33 (ADAM metallopeptidase domain 33)
- FBXO47 (F-box protein 47)
- DROSHA (drosha ribonuclease III)
- PFKFB3 (6-phosphofructo-2-kinase/fructose-2,6-biphosphatase 3)
- GJB7 (gap junction protein beta 7)
- STS (steroid sulfatase)

Weak evidence from PAR-CLIP, PMID 22100165 (1):
- PTPRG (protein tyrosine phosphatase receptor type G)

Weak evidence from PAR-CLIP, PMID 23446348 (2):
ZNF431, PAFAH1B2

Weak evidence from PAR-CLIP, PMID 23592263 (6):
GPR75, DHCR24, SETD1B, SDK1, ENDOD1, RHOB

Weak evidence from PAR-CLIP, PMID 24398324 (1):
- EEF2 (eukaryotic translation elongation factor 2)

Weak evidence from PAR-CLIP, PMID 26701625 (2):
- C2CD4C (C2 calcium dependent domain containing 4C)
- CBX6 (chromobox 6)

Weak evidence from PAR-CLIP, PMID 27292025 (5):
MIMS2, STK25, ATP6V0E1, NECAB3, AK3
